Reaction catalysed:
- UDP-2-acetamido-4-amino-2,4,6-trideoxy-alpha-D-galactose + 2-oxoglutarate + ATP = UDP-yelosamine + ADP + phosphate + H(+)
Rhea reactions: UDP-2-acetamido-4-amino-2,4,6-trideoxy-alpha-D-galactose + 2-oxoglutarate + ATP = UDP-yelosamine + ADP + phosphate + H(+) (RHEA:82311)
Cofactors recorded on its proteins: Mg(2+) (1), Mn(2+) (1)
Pathways recorded on its proteins:
- Cell wall biogenesis; cell wall polysaccharide biosynthesis (1)

Swiss-Prot proteins (1 in 1 organisms):
- Bacillus cereus (strain ATCC 14579 / DSM 31 / CCUG 7414 / JCM 2152 / NBRC 15305 / NCIMB 9373 / NCTC 2599 / NRRL B-3711): pyl (Q814Z5)

This is EC 6.3.2.65, UDP-2-acetamido-4-amino-2,4,6-trideoxy-alpha-D-galactose--2-oxoglutarate ligase.
Class: Ligases (EC 6.-.-.-) > Forming carbon-nitrogen bonds (EC 6.3.-.-) > Acid--amino-acid ligases (peptide synthases) (EC 6.3.2.-)
Comments:
- The enzyme, discovered in the bacterium Bacillus cereus ATCC 14579, produces the unusual nucleotide sugar UDP-yelosamine, which is incorporated into the capsular polysaccharide of this organism.
